Reaction: CO2 + Cis-eicosa-11-enoyl-[acyl-carrier protein] (n-C20:1) + NADP(+) + acyl carrier protein + H2O = Octadecanoyl-ACP (n-C18:0ACP) + carboxyacetyl-[acyl-carrier protein] + NADPH
Not balanced or not checked.
Compounds:
- CO2 (MNXM13; chebi:16526), CO2, charge 0, SMILES O=C=O
- Cis-eicosa-11-enoyl-[acyl-carrier protein] (n-C20:1) (MNXM148991; biggM:aracheACP)
- NADP(+) (MNXM5; chebi:58349), C21H25N7O17P3, charge -3, SMILES NC(=O)C1=CC=C[N+]([C@@H]2O[C@H](COP(=O)([O-])OP(=O)([O-])OC[C@H]3O[C@@H](N4C=NC5=C4N=CN=C5N)[C@H](OP(=O)([O-])[O-])[C@@H]3O)[C@@H](O)[C@H]2O)=C1
- acyl carrier protein (named as in the source reaction)
- H2O (WATER; mnx:WATER), H2O, charge 0, SMILES [H]O[H]
- Octadecanoyl-ACP (n-C18:0ACP) (MNXM3075; biggM:ocdcaACP), C29H55N2O8PS*, charge -1, SMILES [*]OP(=O)([O-])OCC(C)(C)C(O)C(=O)NCCC(=O)NCCSC(=O)CCCCCCCCCCCCCCCCC
- carboxyacetyl-[acyl-carrier protein] (MNXM731937; chebi:17330), C3H3O3S*, charge 0, SMILES [*]SC(=O)CC(=O)O
- NADPH (MNXM738702; chebi:57783), C21H26N7O17P3, charge -4, SMILES NC(=O)C1=CN([C@@H]2O[C@H](COP(=O)([O-])OP(=O)([O-])OC[C@H]3O[C@@H](N4C=NC5=C4N=CN=C5N)[C@H](OP(=O)([O-])[O-])[C@@H]3O)[C@@H](O)[C@H]2O)C=CC1

The same reaction in each source database:
- BiGG: Acyl carrier protein + CO2 CO2 + H2O H2O + Nicotinamide adenine dinucleotide phosphate + Cis-eicosa-11-enoyl-[acyl-carrier protein] (n-C20:1) = 2 H+ + Malonyl-[acyl-carrier protein] + Nicotinamide adenine dinucleotide phosphate - reduced + Octadecanoyl-ACP (n-C18:0ACP)

Names: Fatty acid biosynthesis (n-C20:1)

Source identifiers: BiGG FASC201ACP
MetaNetX MNXR99422
